IL37: innate immunity interactions
Curated in InnateDB. Organism: Homo sapiens.

Cleavage reaction involving IL37 and CASP1 (protein cleavage; CASP1 as enzyme, IL37 as enzyme target). protease assay, PMID 12096920
Cleavage reaction involving IL37 and CASP4 (protein cleavage; CASP4 as enzyme, IL37 as enzyme target). protease assay, PMID 12096920
IL18BP interacts with IL37 (physical association). protein cross-linking with a bifunctional reagent, PMID 12381835
IL18R1 interacts with IL37 (physical association). pull down, PMID 12096920
IL18R1 physically interacts with IL37 (physical interaction). pull down, PMID 12096920; solid phase assay, PMID 25654981
IL1RAPL1 physically interacts with IL37 (physical interaction). solid phase assay, PMID 25654981
SMAD3 interacts with IL37 (physical association). anti tag coimmunoprecipitation, epithelial cell of lung, lung adenocarcinoma cell line, PMID 20935647